ERF7 regulon
Arabidopsis thaliana, AGRIS AtRegNet

Regulator gene: AT3G20310, ethylene response factor 7

Targets (1):
- IRX6 (AT5G15630), COBRA-like extracellular glycosyl-phosphatidyl inositol-anchored protein family: direct, Taylor-Teeples et al. 2014, PMID 25533953
